Data on one enzyme class from the literature (BRENDA)

Bott, M.; Pfister, K.; Burda, P.; Kalbermatter, O.; Woehlke, G.; Dimroth, P. Methylmalonyl-CoA decarboxylase from Propionibacterium modestum. Cloning and sequencing of the structural genes and purification of the enzyme complex (1997), Eur. J. Biochem., 250, 590-599.
Organisms: Propionigenium modestum
Subunits: x * 41200, calculated
Molecular weight: 41200 Da (x * 41200, calculated)
Purification: methymalonyl-CoA decarboxylase complex

Berg, M.; Dimroth, P. The biotin protein MadF of the malonate decarboxylase from Malonomonas rubra (1998), Arch. Microbiol., 170, 464-468.
Organisms: Malonomonas rubra
Cloning: coexpression with biotin ligase birA in Escherichia coli
Purification: recombinant isoform MadF. Despite coexpression of biotin ligase birA, MadF is poorly biotinylated. Existence of a biotin ligase in Malonomonas rubra with an altered substrate specificity different from that of BirA

Di Berardino, M.; Dimroth, P. Aspartate 203 of the oxaloacetate decarboxylase beta-subunit catalyses both the chemical and vectorial reaction of the Na+ pump (1996), EMBO J., 15, 1842-1849.
Organisms: Klebsiella pneumoniae
Reaction and mechanism: a carboxybiotinyl-[protein] + n Na+[side 1] + H+[side 2] = CO2 + a biotinyl-[protein] + n Na+[side 2] (residue Asp2O3 in its dissociated form binds Na+ and promotes its translocation, while the protonated residue transfers the proton to the acid-labile carboxybiotin which initiates its decarboxylation. Na+ transport by oxaloacetate decarboxylation is accompanied by H+ transport in the opposite direction)
Localisation: membrane (membrane-bound beta-subunit of the oxaloacetate decarboxylase Na+ pump is responsible for the decarboxylation of carboxybiotin and the coupled translocation of Na+ ions across the membrane)
Variants: D149E (mutation within putative membrane-spanning domains of the beta-subunit. Mutant retains oxaloacetate decarboxylase and Na+ transport activities); D149Q (mutation within putative membrane-spanning domains of the beta-subunit. Mutant retains oxaloacetate decarboxylase and Na+ transport activities); D203E (loss of oxaloacetate decarboxylase and Na+ transport activities, mutant retains the ability to form the carboxybiotin enzyme); D203N (loss of oxaloacetate decarboxylase and Na+ transport activities, mutant retains the ability to form the carboxybiotin enzyme)

Berg, M.; Hilbi, H.; Dimroth, P. Sequence of a gene cluster from Malonomonas rubra encoding components of the malonate decarboxylase Na+ pump and evidence for their function (1997), Eur. J. Biochem., 245, 103-115.
Organisms: Malonomonas rubra
Natural substrates and products: carboxybiotin is cleaved at the membrane-bound subunit MadB of malonate decarboxylase Na+ pump with concomitant generation of a transmembrane Na+ gradient
Localisation: membrane
Subunits: x * 43023, calculated
Molecular weight: 43023 Da (x * 43023, calculated)

Enzyme: EC 7.2.4.1: carboxybiotin decarboxylase.
MetaCyc pathways: malonate degradation II (biotin-dependent)
Bott 1997, Protein: carboxybiotin decarboxylase is part of the methylmalonyl-CoA decarboxylase
Bott 1997, Names used: MmdB
Berg 1998, Protein: isoform MadF
Berg 1998, Names used: Na+ pumping malonate decarboxylase
Berg 1997, Protein: carboxybiotin decarboxylase is part of the malonate decarboxylase Na+ pump
Berg 1997, Names used: MadB